Organism: Homo sapiens

Complexes listed under this subunit:
- IMP3-IMP4-MPP10 complex: [this subunit], IMP4, IMP3 [CORUM, Compleat, ComplexPortal, hu.MAP2; PMID 23980203, 14755292, 12655004]

Subunit: MPHOSPH10